arachidonate biosynthesis V (8-detaturase, mammals)

6 reactions in ModelSEED biochemistry, ordered through shared intermediates.

1. unnamed reaction (rxn42950): NADP + (3R)-hydroxy-20:2delta11,14 <=> NADPH + H+ + (11Z,14Z)-3-oxoicosa-11,14-dienoyl-CoA. dG'0 6.3 +/- 0.3 kcal/mol (eQuilibrator)
2. unnamed reaction (rxn45259): H+ + Malonyl-CoA + Linoleoyl-CoA <=> CoA + CO2 + (11Z,14Z)-3-oxoicosa-11,14-dienoyl-CoA
3. unnamed reaction (rxn43898): (3R)-hydroxy-20:2delta11,14 <=> H2O + (2E,11Z,14Z)-icosa-2,11,14-trienoyl-CoA. dG'0 0.6 +/- 0.4 kcal/mol (eQuilibrator)
4. unnamed reaction (rxn41583): NADPH + H+ + (2E,11Z,14Z)-icosa-2,11,14-trienoyl-CoA => NADP + (11Z,14Z)-Icosadienoyl-CoA. dG'0 -15.5 +/- 0.4 kcal/mol (eQuilibrator)
5. unnamed reaction (rxn40493): O2 + 2 H+ + (11Z,14Z)-Icosadienoyl-CoA + 2 FERROCYTOCHROME-B5 <=> 2 H2O + 8,11,14-Icosatrienoyl-CoA + 2 FERRICYTOCHROME-B5. EC 1.14.19.-
6. unnamed reaction (rxn47041): O2 + 2 H+ + 8,11,14-Icosatrienoyl-CoA + 2 FERROCYTOCHROME-B5 <=> 2 H2O + Arachidonyl-CoA + 2 FERRICYTOCHROME-B5. EC 1.14.19.44

Classes: Arachidonate Biosynthesis; Polyunsaturated Fatty Acid Biosynthesis; Unsaturated Fatty Acid Biosynthesis; Fatty Acid Biosynthesis; Fatty Acid and Lipid Biosynthesis